Organism: Homo sapiens

Regulation collected from pathway and interaction resources:
MAPKAPK2 (MAP kinase-activated protein kinase 2) activates [this gene product] [HPRD, HPRD-phos, PhosphoPoint, PhosphoSite, RLIMS-P, SIGNOR, Sparser, iPTMnet, phosphoELM; PMID 15271996, 19651622, 20068231]
MAP3K1 (Mitogen-activated protein kinase kinase kinase 1) acts on [this gene product] [PhosphoPoint, SPIKE; PMID 14743216, 17145710]
MAP3K14 (Mitogen-activated protein kinase kinase kinase 14) acts on [this gene product] [PhosphoPoint, SPIKE; PMID 14743216, 17145710]
MAP3K3 (Mitogen-activated protein kinase kinase kinase 3) acts on [this gene product] [PhosphoPoint, SPIKE; PMID 14743216, 17145710]
AR (Androgen receptor) regulates transcription of [this gene product] [HTRIdb; PMID 20610535]
CTNNB1 (Catenin beta-1) represses transcription of [this gene product] [TFactS; PMID 16959035]
MYC (Myc proto-oncogene protein) induces transcription of [this gene product] [ExTRI, NTNU.Curated, TRRUST, DoRothEA confidence D; PMID 22146591]
SP1 (Transcription factor Sp1) induces transcription of [this gene product] [ExTRI, TRRUST, DoRothEA confidence D; PMID 22146591]
hsa-miR-1285 targets the mRNA of [this gene product] [ncRDeathDB; PMID 25764126]
hsa-miR-128a targets the mRNA of [this gene product] [ncRDeathDB; PMID 25764126]
hsa-miR-1303 targets the mRNA of [this gene product] [miRTarBase; PMID 34212217]
Phosphorylation at Ser20 by MAPKAPK2 [HPRD, KEA, PhosphoSite, RLIMS-P, SIGNOR, Sparser, phosphoELM; PMID 15271996, 19651622, 20068231]
Binding partners, no direction known: [this gene product] [HINT, IntAct, Lit-BM-17; PMID 16207813, 22365833, 25036637, 25416956]; DNAJC7 [HINT, IntAct, Lit-BM-17; PMID 26496610, 33961781, 35271311, 25036637]; HSF2 [HINT, IntAct; PMID 33961781, 25036637]; HSPA1A [HPRD, SPIKE; PMID 9873016, 16713569]; HSPA8 [HINT, HPRD, IntAct, Lit-BM-17; PMID 29568061, 33961781, 9873016, 22365833, 30021884, 16207813, 18457437, 25036637]; LRRK2 [HINT, IntAct; PMID 24510904, 29513927]; MLF2 [HINT, IntAct, SPIKE; PMID 17353931, 33961781, 25036637, 17145710]; SGTA [IntAct, Lit-BM-17; PMID 25036637]; TAB2 [HINT, SPIKE; PMID 14743216, 33961781, 17145710]

Intercellular roles and location: intracellular

Target: BAG2
Identifier: O95816
Protein name: BAG family molecular chaperone regulator 2